Rbp7, retinol binding protein 7, cellular (Mus musculus)
========================================================

Lipid-related gene in the LIPID MAPS Proteome Database (LMP000572). Gene ID 63954. UniProt Q540P4.

Synonyms: 1110002J23Rik; CRBP-III
Map Location: 4 E2 4
Similarity: Belongs to the calycin superfamily. Fatty-acid binding protein (FABP) family.
GO function: retinoid binding (IDA); transporter activity (IEA)
Domains: Calycin; Calycin-like; Cytosolic fatty-acid binding; Lipocalin/cytosolic fatty-acid binding domain